A lipid-related gene of Caenorhabditis elegans (LIPID MAPS Proteome Database).

Cofactor: Name=Fe cation; Xref=ChEBI:CHEBI:24875; Evidence={ECO:0000250};
Similarity: Belongs to the sterol desaturase family. TMEM195 subfamily. {ECO:0000305}.
Subcellular Location: Membrane {ECO:0000305}; Multi-pass membrane protein {ECO:0000305}.
GO function: iron ion binding (IEA); oxidoreductase activity (IEA)
GO process: fatty acid biosynthetic process (IEA)
GO component: integral component of membrane (IEA)
Domains: Fatty_acid_hydroxylase

Name of this entry: agmo-1, Protein AGMO-1 (Caenorhabditis elegans).